Eudistomin G
KEGG compound C16840

Properties
Formula: C15H12BrN3
Exact mass: 313.0215
Mol weight: 314.1799

Cross-references
CAS: 88704-43-2
PubChem: 96023364
ChEBI: 80764
NIKKAJI: J96.979F
